Nitrogen Metabolism in Sinorhizobium meliloti 1021
Subsystem of OptFlux repository model iHZ565, a genome-scale metabolic model of Sinorhizobium meliloti 1021. It holds 8 reactions and 30 genes.

- CO2 + H2O ⇌ H+ + Bicarbonate in the cytosol. HCO3 equilibration reaction (EC 4.2.1.1), encoded by (SMa0045) or (SMc04083).
- 16 ATP + 6 ferredoxin (reduced) 2[4Fe-4S] + 16 H2O + nitrogen → 16 ADP + 6 ferredoxin (oxidized) 2[4Fe-4S] + 8 H+ + 2 Ammonium + 16 Phosphate in the cytosol. nitrogenase (EC 1.18.6.1), encoded by (SMa0825) and (SMa0827) and (SMa0829) and (SMa0822) and (SMa0819) and (SMa1211) and (SMa1210) and (SMa0814) and (SMa0873).
- L-Glutamine + H2O → L-Glutamate + Ammonium in the cytosol. glutaminase (EC 3.5.1.2), encoded by SMc00486.
- L-Glutamate + H+ → 4-Aminobutanoate + CO2 in the cytosol. Glutamate Decarboxylase (EC 4.1.1.15), encoded by SMa2402.
- 4-Aminobutanoate + 2-Oxoglutarate → L-Glutamate + Succinic semialdehyde in the cytosol. 4-aminobutyrate transaminase (EC 2.6.1.19), encoded by SM_b21186.
- ATP + L-Glutamate + Ammonium → ADP + L-Glutamine + H+ + Phosphate in the cytosol. glutamine synthetase (EC 6.3.1.2), encoded by (SM_b20745) or (SMc00762) or (SMc00948) or (SMc01594) or (SMc01973) or (SMc02352) or (SMc02613).
- 2-Oxoglutarate + L-Glutamine + H+ + NADPH → 2 L-Glutamate + NADP+ in the cytosol. glutamate synthase (NADPH) (EC 1.4.1.13), encoded by ((SMc01814) or (SMc04026)) and (SMc04028).
- H2O + NADP+ + Succinic semialdehyde → 2 H+ + NADPH + Succinate in the cytosol. succinate-semialdehyde dehydrogenase (NADP) (EC 1.2.1.16), encoded by (SM_b20424) or (SM_b21185) or (SMa0260) or (SMa0805) or (SMa1848) or (SMc02780).

Genes: SMc00486, SMa0045, SMc04083, SMa2402, SM_b20745, SMc00762, SMc00948, SMc01594, SMc01973, SMc02352, SMc02613, SM_b21186, SMa0825, SMa0827, SMa0829, SMa0822, SMa0819, SMa1211, SMa1210, SMa0814, SMa0873, SMc01814, SMc04026, SMc04028, SM_b20424, SM_b21185, SMa0260, SMa0805, SMa1848, SMc02780